Relations of Homo sapiens TULP2 in Comparative Toxicogenomics Database, through Pathway Commons

TULP2 is affected by 2,3,7,8-tetrachlorodibenzodioxine [PMID 19684285]; 2-palmitoylglycerol [PMID 37199045]; Arsenic [PMID 25304211]; Licochalcone B [PMID 33647349]; aristolochic acid A [PMID 33212167]; atrazine [PMID 22378314]; leflunomide [PMID 28988120]; methotrexate [PMID 24449571].